# mini-ykkC - Enterobacteriales

Organism: Enterobacteriales
Source: RegPrecise 3
Regulator type: RNA regulatory element
Genomes: Salmonella typhimurium LT2 (1 genes); Erwinia carotovora subsp. atroseptica SCRI1043 (1 genes); Photorhabdus luminescens subsp. laumondii TTO1 (1 genes); Klebsiella pneumoniae subsp. pneumoniae MGH 78578 (1 genes); Citrobacter koseri ATCC BAA-895 (1 genes); Serratia proteamaculans 568 (1 genes); Enterobacter sp. 638 (1 genes); Edwardsiella tarda EIB202 (1 genes); Escherichia coli str. K-12 substr. MG1655 (1 genes); Proteus mirabilis HI4320 (1 genes)

Regulated gene orthologs, most conserved first:
- ykkC (Quaternary ammonium compound-resistance protein sugE): 9 of 10 genomes (STM4338, plu4129, KPN_04548, CKO_03683, Spro_0415, Ent638_0337, ETAE_0334, b4148, PMI3584)
- ucaA (Urea carboxylase (EC 6.3.4.6)): 1 of 10 genomes (ECA1917)

Biological process: Multidrug resistance
Regulator family: RF01068
